# TAF7 (TATA-box binding protein associated factor 7)

Organism: Homo sapiens
Source: OmniPath curated transcription factor targets

Targets, with the resources that list them (140):
- ACTB (actin beta): ENCODE-proximal
- ACTG1 (actin gamma 1): ENCODE-proximal
- ADARB1 (adenosine deaminase RNA specific B1): ENCODE-proximal
- ADM (adrenomedullin): ENCODE-proximal
- ADORA1 (adenosine A1 receptor): ENCODE-distal
- AGFG2 (ArfGAP with FG repeats 2): ENCODE-distal
- ANKRD30BL (ankyrin repeat domain 30B like): ENCODE-proximal
- ARHGAP4 (Rho GTPase activating protein 4): ENCODE-proximal
- ARMC6 (armadillo repeat containing 6): ENCODE-distal
- ARSB (arylsulfatase B): ENCODE-distal
- ASPSCR1 (ASPSCR1 tether for SLC2A4, UBX domain containing): ENCODE-distal
- C12orf57 (chromosome 12 open reading frame 57): ENCODE-proximal
- C5orf46 (chromosome 5 open reading frame 46): ENCODE-distal
- CBX5 (chromobox 5): ENCODE-proximal
- CCDC116 (coiled-coil domain containing 116): ENCODE-proximal
- CCDC80 (coiled-coil domain containing 80): ENCODE-proximal
- CCN1 (cellular communication network factor 1): ENCODE-proximal
- CCN2 (cellular communication network factor 2): ENCODE-proximal
- CCND1 (cyclin D1): ENCODE-distal
- CD19 (CD19 molecule): ENCODE-distal
- CD7 (CD7 molecule): ENCODE-distal
- CDH11 (cadherin 11): ENCODE-distal
- CHI3L1 (chitinase 3 like 1): ENCODE-distal
- CHRNB1 (cholinergic receptor nicotinic beta 1 subunit): ENCODE-distal
- CPN2 (carboxypeptidase N subunit 2): ENCODE-distal
- CXCR3 (C-X-C motif chemokine receptor 3): ENCODE-distal
- DANCR (differentiation antagonizing non-protein coding RNA): ENCODE-proximal
- DLK1 (delta like non-canonical Notch ligand 1): ENCODE-distal
- DNAJB4 (DnaJ heat shock protein family (Hsp40) member B4): ENCODE-proximal
- EBI3 (Epstein-Barr virus induced 3): ENCODE-distal
- EEF1A1 (eukaryotic translation elongation factor 1 alpha 1): ENCODE-proximal
- EGR1 (early growth response 1): ENCODE-proximal
- EIF4A2 (eukaryotic translation initiation factor 4A2): ENCODE-proximal
- EPO (erythropoietin): ENCODE-distal
- ETFB (electron transfer flavoprotein subunit beta): ENCODE-distal
- FMOD (fibromodulin): ENCODE-distal
- FOS (Fos proto-oncogene, AP-1 transcription factor subunit): ENCODE-proximal
- FUT6 (fucosyltransferase 6): ENCODE-distal
- GP1BB (glycoprotein Ib platelet subunit beta): ENCODE-proximal
- H1-1 (H1.1 linker histone, cluster member): ENCODE-proximal
- H1-2 (H1.2 linker histone, cluster member): ENCODE-proximal
- H1-3 (H1.3 linker histone, cluster member): ENCODE-proximal
- H1-4 (H1.4 linker histone, cluster member): ENCODE-proximal
- H1-5 (H1.5 linker histone, cluster member): ENCODE-proximal
- H2AC12 (H2A clustered histone 12): ENCODE-proximal
- H2AC14 (H2A clustered histone 14): ENCODE-proximal
- H2AC17 (H2A clustered histone 17): ENCODE-proximal
- H2AC20 (H2A clustered histone 20): ENCODE-proximal
- H2AC21 (H2A clustered histone 21): ENCODE-proximal
- H2AC6 (H2A clustered histone 6): ENCODE-proximal
- H2AC7 (H2A clustered histone 7): ENCODE-proximal
- H2AC8 (H2A clustered histone 8): ENCODE-proximal
- H2BC11 (H2B clustered histone 11): ENCODE-proximal
- H2BC12 (H2B clustered histone 12): ENCODE-proximal
- H2BC13 (H2B clustered histone 13): ENCODE-proximal
- H2BC14 (H2B clustered histone 14): ENCODE-proximal
- H2BC15 (H2B clustered histone 15): ENCODE-proximal
- H2BC17 (H2B clustered histone 17): ENCODE-proximal
- H2BC21 (H2B clustered histone 21): ENCODE-proximal
- H2BC5 (H2B clustered histone 5): ENCODE-proximal
- H2BC6 (H2B clustered histone 6): ENCODE-proximal
- H2BC9 (H2B clustered histone 9): ENCODE-proximal
- H3-3B (H3.3 histone B): ENCODE-proximal
- H3C3 (H3 clustered histone 3): ENCODE-proximal
- H4C7 (H4 clustered histone 7): ENCODE-proximal
- H4C9 (H4 clustered histone 9): ENCODE-proximal
- HERC5 (HECT and RLD domain containing E3 ubiquitin protein ligase 5): ENCODE-distal
- HEY1 (hes related family bHLH transcription factor with YRPW motif 1): ENCODE-distal
- HNRNPA1 (heterogeneous nuclear ribonucleoprotein A1): ENCODE-proximal
- HNRNPA2B1 (heterogeneous nuclear ribonucleoprotein A2/B1): ENCODE-proximal
- ID1 (inhibitor of DNA binding 1): ENCODE-proximal
- IER2 (immediate early response 2): ENCODE-proximal
- IL21R (interleukin 21 receptor): ENCODE-distal
- IL2RG (interleukin 2 receptor subunit gamma): ENCODE-distal
- IL7 (interleukin 7): ENCODE-distal
- ITGAL (integrin subunit alpha L): ENCODE-distal
- KIF27 (kinesin family member 27): ENCODE-proximal
- KIF2C (kinesin family member 2C): ENCODE-proximal
- KISS1 (KiSS-1 metastasis suppressor): ENCODE-distal
- LARP7 (La ribonucleoprotein 7, transcriptional regulator): ENCODE-proximal
- LAT (linker for activation of T cells): ENCODE-distal
- LIPC (lipase C, hepatic type): ENCODE-distal
- LSR (lipolysis stimulated lipoprotein receptor): ENCODE-distal
- LZTS1 (leucine zipper tumor suppressor 1): ENCODE-distal
- MCL1 (MCL1 apoptosis regulator, BCL2 family member): ENCODE-proximal
- MOGAT3 (monoacylglycerol O-acyltransferase 3): ENCODE-distal
- MYBPH (myosin binding protein H): ENCODE-distal
- MYL1 (myosin light chain 1): ENCODE-distal
- MYL11 (myosin light chain 11): ENCODE-distal
- MYOG (myogenin): ENCODE-distal
- NME2P1 (NME2 pseudogene 1): ENCODE-proximal
- NOTUM (notum, palmitoleoyl-protein carboxylesterase): ENCODE-distal
- NUP214 (nucleoporin 214): ENCODE-proximal
- NXF3 (nuclear RNA export factor 3): ENCODE-distal
- PAPPA (pappalysin 1): ENCODE-distal
- PARP16 (poly(ADP-ribose) polymerase family member 16): ENCODE-proximal
- PARP2 (poly(ADP-ribose) polymerase 2): ENCODE-proximal
- PDE5A (phosphodiesterase 5A): ENCODE-distal
- PLEKHA6 (pleckstrin homology domain containing A6): ENCODE-distal
- PMF1 (polyamine modulated factor 1): ENCODE-proximal
- POLDIP3 (DNA polymerase delta interacting protein 3): ENCODE-proximal
- POU2F3 (POU class 2 homeobox 3): ENCODE-proximal
- PPFIA4 (PPFI scaffold protein A4): ENCODE-distal
- PPM1K (protein phosphatase, Mg2+/Mn2+ dependent 1K): ENCODE-distal
- PPP1R10 (protein phosphatase 1 regulatory subunit 10): ENCODE-proximal
- PRAME (PRAME nuclear receptor transcriptional regulator): ENCODE-proximal
- PRR16 (proline rich 16): ENCODE-distal
- PTMA (prothymosin alpha): ENCODE-proximal
- PTPN6 (protein tyrosine phosphatase non-receptor type 6): ENCODE-proximal
- RCC1 (regulator of chromosome condensation 1): ENCODE-proximal
- RPL13A (ribosomal protein L13a): ENCODE-proximal
- RPL3 (ribosomal protein L3): ENCODE-proximal
- SHD (Src homology 2 domain containing transforming protein D): ENCODE-distal
- SHISA9 (shisa family member 9): ENCODE-distal
- SIRT4 (sirtuin 4): ENCODE-proximal
- SLC3A2 (solute carrier family 3 member 2): ENCODE-proximal
- SNHG12 (small nucleolar RNA host gene 12): ENCODE-proximal
- STAP1 (signal transducing adaptor family member 1): ENCODE-distal
- STX10 (syntaxin 10): ENCODE-proximal
- STX5 (syntaxin 5): ENCODE-proximal
- SULT2A1 (sulfotransferase family 2A member 1): ENCODE-distal
- TAF12 (TATA-box binding protein associated factor 12): ENCODE-proximal
- TATDN3 (TatD DNase domain containing 3): ENCODE-distal
- TCF12 (transcription factor 12): ENCODE-distal
- THBS1 (thrombospondin 1): ENCODE-proximal
- TMEM107 (transmembrane protein 107): ENCODE-proximal
- TMT1B (thiol methyltransferase 1B): ENCODE-distal
- TNC (tenascin C): ENCODE-distal
- TPM1 (tropomyosin 1): ENCODE-proximal
- TRIM71 (tripartite motif containing 71): ENCODE-proximal
- TTI2 (TELO2 interacting protein 2): ENCODE-proximal
- UGP2 (UDP-glucose pyrophosphorylase 2): ENCODE-proximal
- UNK (unk zinc finger): ENCODE-proximal
- USP53 (ubiquitin specific peptidase 53): ENCODE-distal
- VCL (vinculin): ENCODE-proximal
- WDR74 (WD repeat domain 74): ENCODE-proximal
- YDJC (YdjC chitooligosaccharide deacetylase homolog): ENCODE-proximal
- ZGRF1 (zinc finger GRF-type containing 1): ENCODE-proximal
- ZIM2 (zinc finger imprinted 2): ENCODE-distal
- ZNFX1 (zinc finger NFX1-type containing 1): ENCODE-proximal
